L-proline biosynthesis in Pseudomonas fluorescens (strain SBW25)

Class: Amino-acid biosynthesis

Sub-pathway: L-glutamate 5-semialdehyde from L-glutamate
Step 2 of 2: Gamma-glutamyl phosphate reductase, gene proA (PFLU_5427), UniProt C3K2M9, EC 1.2.1.41
  L-glutamate 5-semialdehyde + phosphate + NADP(+) = L-glutamyl 5-phosphate + NADPH + H(+) [RHEA:19541]
  Location: Cytoplasm
  Function: Catalyzes the NADPH-dependent reduction of L-glutamate 5-phosphate into L-glutamate 5-semialdehyde and phosphate. The product spontaneously undergoes cyclization to form 1-pyrroline-5-carboxylate.
  Evidence for the pathway: by sequence model
